Ccrl2 (MGI:MGI:1920904)
Organism: Mus musculus
Type: Gene Ontology causal activity model

Annotated activities:
- Ccrl2 has C-C chemokine receptor activity [PMID 9563519]